Candidate Homo sapiens genes, from OCR of the figure and alias matching: TLR4, SMAD2, SMAD3, MYD88, SMAD4, CDC42, RAC1, MTOR, CTNNB1, KLF5, S100A4, SOX9, MDM2, IL6, IL1A, CCL7, SLC39A10, ZC3H12A, LCN2, ENPP2, EGF, ARG1, BCL2, RECK, SIRT1, MMP2, SP1, MMP9

Caption: RAGE signaling pathway. The receptor of advanced glycation end-products (RAGE) is associated to triggering proinflammatory intracellular signaling cascades once it is engaged by RAGE ligands, leading to consistent and robust cellular responses. Once engaged, multiple signaling pathways are triggering, including K-RAS, erk1/2 MAP kinases, p38 and SAPK/JNK MAP kinases, Wnt/β-catenin pathway, NF-κB, AP-1, mTOR, Smad, PI3K, and the JAK/STAT pathways, with important downstream inflammatory and apoptotic marker secretions, which altogether leads to promotion of CRC. Butyrate, metformin, losartan, and sRAGE are RAGE–ligand interaction inhibitors.
Paper: Receptor for Advanced Glycation End Products Acts as a Fuel to Colorectal Cancer Development. Fatemeh Azizian-Farsani, et al. Front Oncol. 2020;10:552283. PMC7551201, F2
Pathway figure: RAGE signaling pathway
